MNXR187552: adenosylcobinamide-GDP ribazoletransferase

Reaction: adenosylcob(III)inamide-GDP (MNXM1101279) + benzimidazole ribotide phosphate (MNXM818815) = GMP (MNXM1101285) + 2 H(+) (MNXM1) + Coalpha-[alpha-(benzimidazolyl)]-Cobeta-adenosylcobamide 5'-phosphate (MNXM818819)
Mass and charge balanced.
Compounds:
- adenosylcob(III)inamide-GDP (MNXM1101279; chebi:60487), C68H95CoN21O21P2, charge -1, SMILES CC1=C2N3[C@H]([C@H](CC(N)=O)[C@@]2(C)CCC(=O)NC[C@@H](C)OP(=O)([O-])OP(=O)([O-])OC[C@H]2O[C@@H](N4C=NC5=C4N=C(N)NC5=O)[C@H](O)[C@@H]2O)[C@]2(C)[N+]4=C(C(C)=C5[N+]6=C(C=C7[N+](=C1[C@@H](CCC(N)=O)C7(C)C)[Co-2]364C[C@H]1O[C@@H](N3C=NC4=C3N=CN=C4N)[C@H](O)[C@@H]1O)[C@@H](CCC(N)=O)[C@]5(C)CC(N)=O)[C@@H](CCC(N)=O)[C@]2(C)CC(N)=O
- benzimidazole ribotide phosphate (MNXM818815; metacycM:CPD-20829), C12H13N2O7P, charge -2, SMILES O=P([O-])([O-])OC[C@H]1O[C@H](N2C=NC3=C2C=CC=C3)[C@H](O)[C@@H]1O
- GMP (MNXM1101285; chebi:58115), C10H12N5O8P, charge -2, SMILES NC1=NC2=C(N=CN2[C@@H]2O[C@H](COP(=O)([O-])[O-])[C@@H](O)[C@H]2O)C(=O)N1
- H(+) (MNXM1; mnx:PROTON), H, charge 1, SMILES [H+]
- Coalpha-[alpha-(benzimidazolyl)]-Cobeta-adenosylcobamide 5'-phosphate (MNXM818819; seedM:cpd34747), C70H94CoN18O20P2, charge -3, SMILES CC1=C2N3C(=C(CCC(N)=O)[C@]2(C)CC(N)=O)C=C2[N+]4=C(C(C)=C5N6[C@@H]7[C@H](CC(N)=O)[C@@]5(C)CCC(=O)NC[C@@H](C)OP(=O)([O-])O[C@H]5[C@@H](O)[C@H](O[C@@H]5COP(=O)([O-])[O-])[N+]5=CN(C8=CC=CC=C85)[Co-3]364(C[C@H]3O[C@@H](N4C=NC5=C(N)N=CN=C54)[C@H](O)[C@@H]3O)[N+]3=C1[C@@H](CCC(N)=O)[C@](C)(CC(N)=O)[C@]73C)[C@@H](CCC(N)=O)C2(C)C
EC numbers: 2.7.8.26 (adenosylcobinamide-GDP ribazoletransferase)

The same reaction in each source database:
- MetaCyc RXN-19302: adenosylcobinamide-GDP + benzimidazole ribotide phosphate => Coalpha-[alpha-(benzimidazolyl)]-Cobeta-adenosylcobamide 5'-phosphate + GMP + H+
- ModelSEED rxn47628: Adenosylcobinamide-GDP + N1-(5'-phospho-alpha-D-ribosyl)-benzimidazole = H+ + GMP + Coalpha-[alpha-(benzimidazolyl)]-Cobeta-adenosylcobamide 5'-phosphate
